Proteasome degradation
Bos taurus pathway, WikiPathways WP1079
This pathway was inferred from Homo sapiens pathway WP183 (r95110)] with a 90.0% conversion rate.
Classified as: ubiquitin/proteasome degradation pathway

Degradation by proteasomes is part of the mechanism by which cells regulate the concentration of proteins and degrade misfolded proteins. Proteasomes are protein complexes which degrade unneeded or damaged proteins by proteolysis, a chemical reaction that breaks peptide bonds. Proteins are tagged for degradation by proteasomes by the addition of ubiquitin, by ubiquitin ligases.

Description adapted from Wikipedia.

Steps of the pathway:
- (UBC, UBB) leads to (HIST1H2AB, H2AFZ (H2AZ1), H2AFX)
- (UBC, UBB) leads to AMP Ubiquitin/E1 Complex (with (UBE2B, UBE2D3, UBE2D2, UBE2D1))
- AMP Ubiquitin/E1 Complex leads to Ubiquitin/E2 Complex
- Ubiquitin/E2 Complex leads to Ubiquitin/Protein (also taking part, side not shown in the drawing: ATP; with E3/Protein, (UBA1, UBA7))
- Ubiquitin/Protein leads to Proteasome 26 S (PA700) (ATP dependent) (PSMD12, PSMD9, PSMC5, PSMD7, PSMD11, PSMC3, PSMD10, PSMD3, PSMD13, PSMD6, PSMC1, PSMD5, PSMC6, PSMC4, PSMD4, PSMD1, PSMC2, PSMD2, PSMD8)
- Proteasome 26 S (PA700) (ATP dependent) (PSMD12, PSMD9, PSMC5, PSMD7, PSMD11, PSMC3, PSMD10, PSMD3, PSMD13, PSMD6, PSMC1, PSMD5, PSMC6, PSMC4, PSMD4, PSMD1, PSMC2, PSMD2, PSMD8) leads to Ubiquitin (promoted by (UCHL3, UCHL1); dashed line)
- Oxidatively Damaged Cytosolic Proteins leads to Beta subunits; Proteasome 20S Catalytic Core (p45); Alpha subunits (PSMA2, PSMB1, PSMA5, PSMB4, PSMB2, PSMA3, PSMA7, PSMA1, PSMB6, PSMA6, PSMB5, PSMA4, PSMB7, PSMB3) (dashed line)
- Beta subunits; Proteasome 20S Catalytic Core (p45); Alpha subunits (PSMA2, PSMB1, PSMA5, PSMB4, PSMB2, PSMA3, PSMA7, PSMA1, PSMB6, PSMA6, PSMB5, PSMA4, PSMB7, PSMB3) <-> PSMB8
- Beta subunits; Proteasome 20S Catalytic Core (p45); Alpha subunits (PSMA2, PSMB1, PSMA5, PSMB4, PSMB2, PSMA3, PSMA7, PSMA1, PSMB6, PSMA6, PSMB5, PSMA4, PSMB7, PSMB3) <-> PSMB9
- Beta subunits; Proteasome 20S Catalytic Core (p45); Alpha subunits (PSMA2, PSMB1, PSMA5, PSMB4, PSMB2, PSMA3, PSMA7, PSMA1, PSMB6, PSMA6, PSMB5, PSMA4, PSMB7, PSMB3) <-> PSMB10
- Beta subunits; Proteasome 20S Catalytic Core (p45); Alpha subunits (PSMA2, PSMB1, PSMA5, PSMB4, PSMB2, PSMA3, PSMA7, PSMA1, PSMB6, PSMA6, PSMB5, PSMA4, PSMB7, PSMB3) leads to Degrades only Peptides (dashed line)
- Degrades only Peptides leads to Presentation by MHC class 1 (JSP.1 (LOC100125916), HLA-H, HLA-J) (dashed line)
- NEDD4 leads to E3/Protein (with Proteins to be Degraded)
- IFNG leads to Activators of 20S Complex (PSME1, PSME3, PSME2) (dashed line)
- IFNG leads to (PSMB10, PSMB8, PSMB9) (dashed line)
- Activators of 20S Complex (PSME1, PSME3, PSME2) leads to Beta subunits; Proteasome 20S Catalytic Core (p45); Alpha subunits (PSMA2, PSMB1, PSMA5, PSMB4, PSMB2, PSMA3, PSMA7, PSMA1, PSMB6, PSMA6, PSMB5, PSMA4, PSMB7, PSMB3)
- PSMC5 leads to Unfolds and Degrades Intact Proteins (dashed line)
- Unfolds and Degrades Intact Proteins leads to Presentation by MHC class 1 (JSP.1 (LOC100125916), HLA-H, HLA-J) (dashed line)

Also drawn, without a connecting line: Lid subunits (RPN1, RPN2)

Gene products (56): PSMB10, UBC, UCHL3, PSMA2, LOC100125916, PSME1, PSMB1, PSMA5, PSMD12, PSMD9, PSMC5, UBE2B, PSMB8, PSMD7, PSMB4, UBE2D3, PSMD11, UBA1, RPN1, PSMC3, H2AZ1, PSMB2, PSMB9, IFNG, PSMA3, UCHL1, PSMD10, PSMD3, PSMD13, UBE2D2, RPN2, H2AFX, PSMD6, PSMA7, PSMA1, UBA7, PSMB6, PSMA6, PSMB5, PSME3, PSMC1, PSMD5, UBE2D1, NEDD4, PSMC6, PSMC4, PSMD4, UBB, PSMA4, PSME2, PSMB7, PSMD1, PSMC2, PSMB3, PSMD2, PSMD8

Small molecules: ATP (CAS 1927-31-7)

Diagram labels: p45 ATPase Subunit; Deubiquitinates proteins
References:
- Lasker K et al. (2012) Molecular architecture of the 26S proteasome holocomplex determined by an integrative approach. Proc Natl Acad Sci U S A. PMID 22307589
- Hershko A et al. (2000) Basic Medical Research Award. The ubiquitin system. Nat Med. PMID 11017125